Reaction: CDP-1,2-diacyl-sn-glycerol(18:2(9Z,12Z)/20:5(5Z,8Z,11Z,14Z,17Z)) (MNXM1092665) + diphosphate (MNXM11) = 1-9,12-octadecadienoyl-2-5,8,11,14,17-eicosapentaenoyl-sn-glycerol-3-phosphate (MNXM1093569) + CTP (MNXM1103718)
Not balanced or not checked.
Compounds:
- CDP-1,2-diacyl-sn-glycerol(18:2(9Z,12Z)/20:5(5Z,8Z,11Z,14Z,17Z)) (MNXM1092665; biggM:cdp12dgr182n6205n3)
- diphosphate (MNXM11; chebi:33019), HO7P2, charge -3, SMILES [H]OP(=O)([O-])OP(=O)([O-])[O-]
- 1-9,12-octadecadienoyl-2-5,8,11,14,17-eicosapentaenoyl-sn-glycerol-3-phosphate (MNXM1093569; biggM:pa182n6205n3)
- CTP (MNXM1103718; chebi:37563), C9H12N3O14P3, charge -4, SMILES NC1=NC(=O)N([C@@H]2O[C@H](COP(=O)([O-])OP(=O)([O-])OP(=O)([O-])[O-])[C@@H](O)[C@H]2O)C=C1

The same reaction in each source database:
- BiGG: Diphosphate + CDP-1,2-diacyl-sn-glycerol(18:2(9Z,12Z)/20:5(5Z,8Z,11Z,14Z,17Z)) = CTP C9H12N3O14P3 + H+ + 1-9,12-octadecadienoyl-2-5,8,11,14,17-eicosapentaenoyl-sn-glycerol-3-phosphate

Names: CDP-diacylglycerol synthase(18:2(9Z,12Z)/20:5(5Z,8Z,11Z,14Z,17Z))

Source identifiers: BiGG CDPDAGS_LNA_EPA_c
MetaNetX MNXR155107
